Pathway: S-adenosyl-L-methionine biosynthesis
Organism: Bifidobacterium longum (strain NCC 2705)

Class: Amino-acid biosynthesis

Sub-pathway: S-adenosyl-L-methionine from L-methionine
Step 1 of 1: S-adenosylmethionine synthase, gene metK (BL1786), UniProt Q8G3H4, EC 2.5.1.6
  L-methionine + ATP + H2O = S-adenosyl-L-methionine + phosphate + diphosphate [RHEA:21080]
  Cofactors: Mg(2+), K(+)
  Location: Cytoplasm
  Function: Catalyzes the formation of S-adenosylmethionine (AdoMet) from methionine and ATP. The overall synthetic reaction is composed of two sequential steps, AdoMet formation and the subsequent tripolyphosphate hydrolysis which occurs prior to release of AdoMet from the enzyme.
  Evidence for the pathway: by sequence model
